CD2: pathway-derived functional interactions
Reactome functional interaction network. Organism: Homo sapiens.

- CD2 is functionally linked, without direction, to [predicted, same complex] CD247.
- CD2 is functionally linked, without direction, to [same complex, shared input] CD58.
- CD2 is functionally linked, without direction, to [same reaction] CDK4, JAK2, PIK3CA, PIK3R1, PRKAR1A, PRKAR2A, PRKAR2B.
- CD2 is inhibited by (-) [inhibition] CDC25A.